myo-inositol biosynthesis
GO-CAM causal activity model. Organism: Saccharomyces cerevisiae S288C.

Steps, upstream to downstream:
1. inositol-3-phosphate synthase activity, enabled by INO1 [automatically integrated combinatorial: GO_REF:0000123]
   D-glucopyranose 6-phosphate => 1D-myo-inositol 3-phosphate(2-) [GO_REF:0000123]
   occurs in: cytosol [GO_REF:0000123]
   part of: inositol biosynthetic process [GO_REF:0000123]
   provides input for step 3 (INM1 inositol monophosphate 1-phosphatase activity) [automatically integrated combinatorial: GO_REF:0000123]; step 2 (INM2 inositol monophosphate 1-phosphatase activity) [automatically integrated combinatorial: GO_REF:0000123]
2. inositol monophosphate 1-phosphatase activity, enabled by INM2 [automatically integrated combinatorial: GO_REF:0000123]
   1D-myo-inositol 3-phosphate(2-) + water => myo-inositol + hydrogenphosphate [GO_REF:0000123]
   occurs in: cytosol [GO_REF:0000123]
   part of: inositol biosynthetic process
3. inositol monophosphate 1-phosphatase activity, enabled by INM1 [automatically integrated combinatorial: GO_REF:0000123]
   water + 1D-myo-inositol 3-phosphate(2-) => myo-inositol + hydrogenphosphate [GO_REF:0000123]
   occurs in: cytosol [GO_REF:0000123]
   part of: inositol biosynthetic process [GO_REF:0000123]

Gene products: INM1, INM2, INO1